Left side:
- 3-amino-5-[(4-hydroxyphenyl)methyl]-4,4-dimethyl-2-pyrrolidin-2-one [3-amino-5-[(4-hydroxyphenyl)methyl]-4,4-dimethylpyrrolidin-2-one(1+)]: CHEBI:150863; formula C13H19N2O2, charge 1; SMILES CC1(C)C(Cc2ccc(O)cc2)NC(=O)C1[NH3+]
- O2 [dioxygen]: CHEBI:15379; formula O2, charge 0; SMILES O=O
Right side:
- 5-[(4-hydroxyphenyl)methyl]-3-imino-4,4-dimethylpyrrolidin-2-one: CHEBI:150864; formula C13H16N2O2, charge 0; SMILES CC1(C)C(=N)C(=O)NC1Cc1ccc(O)cc1
- H2O2 [hydrogen peroxide]: CHEBI:16240; formula H2O2, charge 0; SMILES OO
- H(+) [hydron]: CHEBI:15378; formula H, charge 1; SMILES [H+]
Reaction SMILES (left to right): CC1(C)C(CC2=CC=C(O)C=C2)NC(=O)C1[NH3+].O=O>>CC1(C)C(=N)C(=O)NC1CC1=CC=C(O)C=C1.[H]OO[H].[H+]
Status: approved, chemically balanced.

Literature: PMID:31381312

These participants make up RHEA:65512: 3-amino-5-[(4-hydroxyphenyl)methyl]-4,4-dimethyl-2-pyrrolidin-2-one + O2 = 5-[(4-hydroxyphenyl)methyl]-3-imino-4,4-dimethylpyrrolidin-2-one + H2O2 + H(+)
Cross-references: MetaCyc RXN-21242; KEGG R12685
Comment: RHEA:65512 part of RHEA:65508
